SynGO synapse annotation of Lnx1
Organism: Mus musculus
Type: Gene Ontology causal activity model
Rationale: Figure 3: Defective presynaptic maturation and function in Lnx1-null mice. EM imaging of mossy-fiber synapses in wildtype and Lnx1 -/- mice showed deficits in PSD number per spine, docked synaptic vesicles per release site and synaptic vesicle density. Figure 4: Reverse IPs with knockout and mutated-domain controls showed Lnx1 and EphB1/2 can interact. Figure 5: Lnx1 stabilizes EphB receptors through specific binding sites to prevent their degradation in proteasome. Figure 8: The diminished axon terminals in Lnx1-/- mice (Figure 3, 8a) were restored in mice with both Lnx1-/- and EphB2F620D/F620D mutations. The latter is a constitutively active form of EphB tyrosine kinase. Taken together, authors showed that Lnx1 mediated EphB1 and EphB2 kinase activation promotes mossy fiber presynaptic terminal maturation (Figure 8H).. Experimental description: From results, Figure 3 legend: "Defective presynaptic maturation and function in Lnx1-null mice" Lnx1 mutatant mice were generated by authors, as detailed in M&M section "Generation of Lnx1 mutant mice"
Gene products: Lnx1

Annotated activities:
1. activity of Lnx1 [direct assay, electron microscopy, knockout: PMID 30185604]
   part of: synapse maturation (occurs in hippocampal mossy fiber to CA3 synapse) [PMID 30185604]